Curated chemical-gene interactions, Comparative Toxicogenomics Database
Organism: Rodentia

Interactions in context:
- the compound binds to and results in increased activity of NR1I2 protein (PMID 16054614)

Effects on cell and tissue processes:
- the compound results in increased positive regulation of macrophage chemotaxis, in Testis (PMID 28238932)

Compound: mono-(2-ethylhexyl)phthalate (MeSH C016599)
